Organism: Homo sapiens
Source: DisGeNet, disease

Members (3):
- CHN1, MAFB, SALL4

Category: Okihiro Syndrome